Type: complex
Organism: Homo sapiens

Curated causal relations that act on it:
precursor messenger RNA (small molecule) up-regulates the activity of [this complex] by relocalization.
  Evidence (PMID 32140746; Homo sapiens): The [this complex] complex is an intrinsic component of the functional U2 small nuclear ribonucleoprotein (snRNP). As U2 snRNP enters nuclear pre-mRNA splicing, [this complex] plays key roles in recognizing the branch point sequence (BPS) and facilitating spliceosome assembly and activation.

PHF5A (PHD finger-like domain-containing protein 5A) is a component of [this complex].
  Evidence (PMID 32140746; Homo sapiens): Characterization of the purified [this complex] complex indicated that it consists of seven proteins with a molecular size ranging from 10 to 155 kDa [10–12] (Fig. 1a). Due to methodological differences in identifying [this complex] components in human and yeast, a number of names have been designated for these proteins across different species. In this review, I will use SF3b1-7 for consistency and clarity (Fig. 1a).

SF3B1 (Splicing factor 3B subunit 1) is a component of [this complex].
  Evidence (PMID 32140746; Homo sapiens): Characterization of the purified [this complex] complex indicated that it consists of seven proteins with a molecular size ranging from 10 to 155 kDa [10–12] (Fig. 1a). Due to methodological differences in identifying [this complex] components in human and yeast, a number of names have been designated for these proteins across different species. In this review, I will use SF3b1-7 for consistency and clarity (Fig. 1a).

SF3B2 (Splicing factor 3B subunit 2) is a component of [this complex].
  Evidence (PMID 32140746; Homo sapiens): Characterization of the purified [this complex] complex indicated that it consists of seven proteins with a molecular size ranging from 10 to 155 kDa [10–12] (Fig. 1a). Due to methodological differences in identifying [this complex] components in human and yeast, a number of names have been designated for these proteins across different species. In this review, I will use SF3b1-7 for consistency and clarity (Fig. 1a).

SF3B3 (Splicing factor 3B subunit 3) is a component of [this complex].
  Evidence (PMID 32140746; Homo sapiens): Characterization of the purified [this complex] complex indicated that it consists of seven proteins with a molecular size ranging from 10 to 155 kDa [10–12] (Fig. 1a). Due to methodological differences in identifying [this complex] components in human and yeast, a number of names have been designated for these proteins across different species. In this review, I will use SF3b1-7 for consistency and clarity (Fig. 1a).

SF3B4 (Splicing factor 3B subunit 4) is a component of [this complex].
  Evidence (PMID 32140746; Homo sapiens): Characterization of the purified [this complex] complex indicated that it consists of seven proteins with a molecular size ranging from 10 to 155 kDa [10–12] (Fig. 1a). Due to methodological differences in identifying [this complex] components in human and yeast, a number of names have been designated for these proteins across different species. In this review, I will use SF3b1-7 for consistency and clarity (Fig. 1a).

SF3B5 (Splicing factor 3B subunit 5) is a component of [this complex].
  Evidence (PMID 32140746; Homo sapiens): Characterization of the purified [this complex] complex indicated that it consists of seven proteins with a molecular size ranging from 10 to 155 kDa [10–12] (Fig. 1a). Due to methodological differences in identifying [this complex] components in human and yeast, a number of names have been designated for these proteins across different species. In this review, I will use SF3b1-7 for consistency and clarity (Fig. 1a).

SF3B6 (Splicing factor 3B subunit 6) is a component of [this complex].
  Evidence (PMID 32140746; Homo sapiens): Characterization of the purified [this complex] complex indicated that it consists of seven proteins with a molecular size ranging from 10 to 155 kDa [10–12] (Fig. 1a). Due to methodological differences in identifying [this complex] components in human and yeast, a number of names have been designated for these proteins across different species. In this review, I will use SF3b1-7 for consistency and clarity (Fig. 1a).

Regulated entity: SF3b
Identifier: SIGNOR-C442
Members: SF3B1, SF3B2, SF3B3, SF3B4, PHF5A, SF3B5, SF3B6